Ortholog: riboflavin transport system substrate-binding protein
KEGG ortholog K23510
Symbol: rfuA

## Pathways
ABC transporters (map02010)

## Functional classification
KEGG Orthology (KO) > Brite Hierarchies > Protein families: signaling and cellular processes > Transporters
Transporters > ABC transporters, prokaryotic type > Saccharide, polyol, and lipid transporters > Riboflavin transporter

## Cross-references
COG: COG1744
TC: 3.A.1.2.28

## References
Deka RK et al. Evidence for an ABC-type riboflavin transporter system in pathogenic spirochetes. MBio 4:e00615-12 (2013) doi:10.1128/mBio.00615-12
